Compound: Mannobiose
KEGG compound C20861
Also called: beta-1,4-Mannobiose

[Properties]
- Formula: C12H22O11
- Exact mass: 342.1162
- Mol weight: 342.30

[Reactions]
- Mannobiose <=> 4-O-beta-D-Mannopyranosyl-D-glucopyranose (R10810, EC 5.1.3.11)
- 1,4-beta-D-Mannooligosaccharide(n) + (n-2) Orthophosphate <=> Mannobiose + (n-2) D-Mannose 1-phosphate (R10811, EC 2.4.1.319)

[Cross-references]
- CAS: 14417-51-7
- PubChem: 254741327
- PDB-CCD: MAB[PDBj]
